Regulon: spo0A regulon
Species: Bacillus subtilis subsp. subtilis str. 168
Database: Abasy Atlas
Regulator gene: BSU24220, response regulator, phosphorylated in response to complex YlbF/YmcA/YaaT

Activated targets (63):
- yerB (BSU06570), lipoprotein: weak evidence
- yerC (BSU06580), hypothetical protein: weak evidence
- txpA (BSU26050), toxic peptide of toxin-antitoxin system; skin element: weak evidence
- ykqA (BSU14500), gamma-glutamylcyclotransferase YkqA: weak evidence
- ywqC (BSU36260), capsular polysaccharide biosynthesis protein YwqC: weak evidence
- ywqF (BSU36230), UDP-glucose 6-dehydrogenase YwqF: weak evidence
- ywqE (BSU36240), tyrosine-protein phosphatase YwqE: weak evidence
- ywqD (BSU36250), maintenance protein tyrosine kinase involved in biofilm formation: weak evidence
- spoIIAB (BSU23460), anti-sigma F factor: weak evidence
- spoIIAA (BSU23470), anti-sigma F factor antagonist: weak evidence
- racA (BSU37030), chromosome-anchoring protein RacA: weak evidence
- ykuK (BSU14110), hypothetical protein: weak evidence
- yxbD (BSU39870), hypothetical protein: weak evidence
- yttP (BSU29630), TetR family transcriptional regulator: weak evidence
- yocH (BSU19210), cell wall-binding protein YocH: weak evidence
- yxbC (BSU39880), hypothetical protein: weak evidence
- yisK (BSU10750), hypothetical protein: weak evidence
- yisL (BSU10760), hypothetical protein: weak evidence
- sigG (BSU15330), RNA polymerase sigma-G factor: weak evidence
- sigF (BSU23450), RNA polymerase sigma-F factor: weak evidence
- yodL (BSU19640), hypothetical protein: weak evidence
- yusE (BSU32770), thioredoxin: weak evidence
- yusD (BSU32760), hypothetical protein: weak evidence
- spoIIGA (BSU15310), sporulation sigma-E factor-processing peptidase: weak evidence
- skfE (BSU01950), SkfA peptide export ATP-binding protein SkfE: weak evidence
- skfF (BSU01960), bacteriocin-SkfA transport system permease SkfF: weak evidence
- skfG (BSU01970), hypothetical protein: weak evidence
- skfA (BSU01910), sporulation-killing factor SkfA: weak evidence
- skfB (BSU01920), hypothetical protein: weak evidence
- skfC (BSU01935), sporulation-killing factor biosynthesis protein SkfC: weak evidence
- skfH (BSU01980), thioredoxin: weak evidence
- sinR (BSU24610), XRE family transcriptional regulator: weak evidence
- comK (BSU10420), competence transcription factor: weak evidence
- sinI (BSU24600), SinR antagonist SinI: weak evidence
- yqxJ (BSU25880), hypothetical protein: weak evidence
- yfmJ (BSU07450), NADP-dependent oxidoreductase YfmJ: weak evidence
- ykuJ (BSU14100), hypothetical protein: weak evidence
- yfmI (BSU07460), MFS transporter: weak evidence
- ykuM (BSU14140), transcriptional repressor of citB and citZ: weak evidence
- ykuL (BSU14130), CBS domain-containing protein YkuL: weak evidence
- sirA (BSU17900), factor controlling DNA replication: weak evidence
- accD (BSU29210), acetyl-coenzyme A carboxylase carboxyl transferase subunit beta: weak evidence
- accA (BSU29200), acetyl-coenzyme A carboxylase carboxyl transferase subunit alpha: weak evidence
- yqxI (BSU25890), hypothetical protein: weak evidence
- kinC (BSU14490), sporulation kinase C: weak evidence
- yppE (BSU22270), hypothetical protein: weak evidence
- yppD (BSU22280), hypothetical protein: weak evidence
- ykzF (BSU14120), hypothetical protein: weak evidence
- yqcG (BSU25860), hypothetical protein: weak evidence
- yqcF (BSU25870), hypothetical protein: weak evidence
- kinA (BSU13990), sporulation kinase A: weak evidence
- ycgM (BSU03200), proline dehydrogenase 2: weak evidence
- ycgO (BSU03220), symporter: weak evidence
- ycgN (BSU03210), 1-pyrroline-5-carboxylate dehydrogenase 2: weak evidence
- ktrC (BSU14510), ktr system potassium uptake protein C: weak evidence
- spoIIE (BSU00640), stage II sporulation protein E: weak evidence
- sdpA (BSU33750), sporulation-delaying protein SdpA: weak evidence
- sdpC (BSU33770), precursor of killing factor SdpC: weak evidence
- sdpB (BSU33760), sporulation-delaying protein SdpB: weak evidence
- sigE (BSU15320), RNA polymerase sigma-E factor: weak evidence
- spo0F (BSU37130), sporulation initiation phosphotransferase F: weak evidence
- epr (BSU38400), minor extracellular protease epr: weak evidence
- yneF (BSU17910), hypothetical protein: weak evidence

Repressed targets (79):
- rok (BSU14240), repressor rok: weak evidence
- tkt (BSU17890), transketolase: weak evidence
- abrB (BSU00370), transition state regulatory protein AbrB: weak evidence
- fliG (BSU16220), flagellar motor switch protein FliG: weak evidence
- fliF (BSU16210), flagellar M-ring protein: weak evidence
- yvhJ (BSU35520), transcriptional regulator YvhJ: weak evidence
- cheC (BSU16450), Chey-P phosphatase CheC: weak evidence
- ylxG (BSU16280), flagellar hook capping protein: weak evidence
- ylxF (BSU16260), FlaA locus 22.9 kDa protein: weak evidence
- phrA (BSU12440), phosphatase RapA inhibitor: weak evidence
- rocD (BSU40340), ornithine aminotransferase: weak evidence
- rocE (BSU40330), amino acid permease RocE: weak evidence
- rocF (BSU40320), arginase: weak evidence
- ftsE (BSU35260), cell division ATP-binding protein FtsE: weak evidence
- ykaA (BSU12850), hypothetical protein: weak evidence
- ftsX (BSU35250), cell division protein FtsX: weak evidence
- ywzH (BSU38499), membrane protein: weak evidence
- divIVA (BSU15420), septum site-determining protein DivIVA: weak evidence
- flhA (BSU16390), flagellar biosynthesis protein FlhA: weak evidence
- flhF (BSU16400), flagellar biosynthesis protein FlhF: weak evidence
- yqzC (BSU24940), hypothetical protein: weak evidence
- yqzD (BSU24930), hypothetical protein: weak evidence
- nfrA1 (BSU38110), FMN-containing NADPH-linked nitro/flavin reductase: weak evidence
- sigA (BSU25200), RNA polymerase sigma factor RpoD: weak evidence
- cheW (BSU16440), chemotaxis protein CheW: weak evidence
- ylxH (BSU16410), flagellum site-determining protein YlxH: weak evidence
- ylmH (BSU15410), RNA-binding protein YlmH: weak evidence
- sigD (BSU16470), RNA polymerase sigma-D factor: weak evidence
- ylmD (BSU15370), laccase domain protein YlmD: weak evidence
- ylmE (BSU15380), hypothetical protein: weak evidence
- ylmG (BSU15400), membrane protein: weak evidence
- cheY (BSU16330), chemotaxis protein CheY: weak evidence
- cheD (BSU16460), chemoreceptor glutamine deamidase CheD: weak evidence
- cheB (BSU16420), chemotaxis response regulator protein-glutamate methylesterase: weak evidence
- metG (BSU00380), methionyl-tRNA synthetase: weak evidence
- cheA (BSU16430), chemotaxis protein CheA: weak evidence
- ylzI (BSU16299), hypothetical protein: weak evidence
- med (BSU11300), transcriptional activator protein med: weak evidence
- sepF (BSU15390), cell division machinery factor: weak evidence
- comZ (BSU11310), ComG operon repressor: weak evidence
- yabD (BSU00390), deoxyribonuclease YabD: weak evidence
- lytE (BSU09420), peptidoglycan endopeptidase LytE: weak evidence
- soj (BSU40970), chromosome partitioning protein; transcriptional regulator: weak evidence
- yqxD (BSU25230), hypothetical protein: weak evidence
- fliY (BSU16320), flagellar motor switch phosphatase FliY: weak evidence
- fliZ (BSU16340), flagellar biosynthetic protein FliZ: weak evidence
- fliQ (BSU16360), flagellar biosynthetic protein FliQ: weak evidence
- fliP (BSU16350), flagellar biosynthetic protein FliP: weak evidence
- fliR (BSU16370), flagellar biosynthetic protein FliR: weak evidence
- fliM (BSU16310), flagellar motor switch protein FliM: weak evidence
- fliL (BSU16300), flagellar protein FliL: weak evidence
- fliI (BSU16240), flagellum-specific ATP synthase: weak evidence
- fliH (BSU16230), flagellar assembly protein FliH: weak evidence
- fliK (BSU16270), flagellar hook-length control protein: weak evidence
- fliJ (BSU16250), flagellar FliJ protein: weak evidence
- fliE (BSU16200), flagellar hook-basal body complex protein FliE: weak evidence
- dltA (BSU38500), D-alanine--poly(phosphoribitol) ligase subunit 1: weak evidence
- dltB (BSU38510), protein DltB: weak evidence
- dltC (BSU38520), D-alanine--poly(phosphoribitol) ligase subunit 2: weak evidence
- dltD (BSU38530), poly D-alanine transfer protein DltD: weak evidence
- dltE (BSU38540), oxidoreductase: weak evidence
- flhB (BSU16380), flagellar biosynthetic protein FlhB: weak evidence
- ywcH (BSU38100), hypothetical protein: weak evidence
- yuxH (BSU31740), cyclic di-GMP phosphodiesterase: weak evidence
- dnaA (BSU00010), chromosomal replication initiator protein DnaA: weak evidence
- dnaG (BSU25210), DNA primase: weak evidence
- dnaN (BSU00020), DNA polymerase III subunit beta: weak evidence
- pit (BSU12840), low-affinity inorganic phosphate transporter: weak evidence
- yrrL (BSU27370), hypothetical protein: weak evidence
- rapA (BSU12430), response regulator aspartate phosphatase A: weak evidence
- yvyE (BSU35510), IMPACT family member YvyE: weak evidence
- spo0A (BSU24220), stage 0 sporulation protein A: weak evidence
- pdxT (BSU00120), glutamine amidotransferase for pyridoxal phosphate synthesis; pyridoxal 5'-phosphate synthase complex, glutamine amidotransferase subunit PdxT: weak evidence
- spo0J (BSU40960), site-specific DNA-binding protein: weak evidence
- swrB (BSU16480), coupling factor for flagellin transcription and translation: weak evidence
- flgC (BSU16190), flagellar basal-body rod protein FlgC: weak evidence
- flgB (BSU16180), flagellar basal body rod protein FlgB: weak evidence
- flgG (BSU16290), flagellar basal-body rod protein FlgG: weak evidence
- pdxS (BSU00110), glutamine amidotransferase for pyridoxal phosphate synthesis; pyridoxal 5'-phosphate synthase complex, synthase subunit: weak evidence

Targets with no stated sign (1):
- BSU_misc_RNA_72, miscRNA: weak evidence
